Organism: Escherichia coli K-12 MG1655
Source: RegulonDB 14.5 (part 2 of 4)
Regulator type: transcription factor
Targets: 362 genes (130 activated, 175 repressed, 57 both)
Site symmetry: inverted-repeat
Sequences: binding site in capitals, flanks in lower case

Regulated transcription units and genes:
- osmY: osmY, osmotically inducible protein Y
    repressor, site gacatttctgACGGCGTTAAATACCgttcaatgcg at -221.0 from the first gene; strong evidence (automated inference based on sequence pattern discovery; high-throughput chip-chip evidence; high-throughput chip-seq evidence; high-throughput expression microarray evidence; high-throughput rna-seq evidence; chip-seq evidence used in manual assertion). PMID 19052235, 30420454
    repressor, site ccaatgaaagCGCAGGGCAAAAAGTcgatagctct at 120.0 from the first gene; strong evidence (automated inference based on sequence pattern discovery; high-throughput chip-chip evidence; high-throughput chip-seq evidence; high-throughput expression microarray evidence; high-throughput rna-seq evidence; chip-seq evidence used in manual assertion). PMID 19052235, 30420454
- pepD: pepD, peptidase D
    repressor, site ttgtgttgacAACATTTTCTGCTAAccctgtgacc at -58.0 from the first gene; strong evidence (automated inference based on sequence pattern discovery; high-throughput chip-chip evidence; high-throughput chip-seq evidence; high-throughput expression microarray evidence; high-throughput rna-seq evidence; chip-seq evidence used in manual assertion). PMID 19052235, 30420454
- potF: potF, putrescine ABC transporter periplasmic binding protein
    repressor, site gctgcgcgctGCAAAATTATCTGCTgtttttaacc at -298.0 from the first gene; strong evidence (automated inference based on sequence pattern discovery; high-throughput chip-chip evidence; high-throughput expression microarray evidence; chip-seq evidence used in manual assertion). PMID 19052235, 30420454
    activator; weak evidence (high-throughput chip-seq evidence; high-throughput rna-seq evidence). PMID 30420454
- ppx: ppx, exopolyphosphatase
    repressor, site gacggcctggGGCCAGATAATATGTtgagtgaaga at 161.0 from the first gene; strong evidence (automated inference based on sequence pattern discovery; high-throughput chip-chip evidence; high-throughput chip-seq evidence; high-throughput expression microarray evidence; high-throughput rna-seq evidence; chip-seq evidence used in manual assertion). PMID 19052235, 30420454
    activator; weak evidence (high-throughput chip-seq evidence; high-throughput rna-seq evidence). PMID 30420454
- sdaA: sdaA, L-serine deaminase I
    repressor, site cctggtacgaACAGTATTTTGTATGgggaatgacc at -249.0 from the first gene; strong evidence (automated inference based on sequence pattern discovery; high-throughput chip-chip evidence; high-throughput chip-seq evidence; high-throughput expression microarray evidence; high-throughput rna-seq evidence; chip-seq evidence used in manual assertion). PMID 19052235, 30420454
- sdaC: sdaC, L-serine:H+ symporter
    repressor, site cttttgatttACAGAGTAAAGCGTTgggataatct at -218.0 from the first gene; strong evidence (automated inference based on sequence pattern discovery; high-throughput chip-chip evidence; high-throughput chip-seq evidence; high-throughput expression microarray evidence; high-throughput rna-seq evidence; chip-seq evidence used in manual assertion; high-throughput dna affinity purification (dap) sequencing). PMID 19052235, 30420454, 34824476
- serA: serA, phosphoglycerate dehydrogenase
    activator, site cctctaaaccAGCATATTCATCCAAgaattacctt at -138.0 from the first gene; strong evidence (automated inference based on sequence pattern discovery; high-throughput chip-chip evidence; high-throughput chip-seq evidence; high-throughput expression microarray evidence; high-throughput rna-seq evidence; chip-seq evidence used in manual assertion; high-throughput dna affinity purification (dap) sequencing). PMID 19052235, 30420454, 34824476
- serB: serB, phosphoserine phosphatase
    activator, site agttcttccaGCTGTGGATTACGCTgtcgctggtg at -231.0 from the first gene; strong evidence (automated inference based on sequence pattern discovery; high-throughput chip-chip evidence; high-throughput expression microarray evidence; chip-seq evidence used in manual assertion). PMID 19052235, 30420454
- stpA: stpA, DNA-binding transcriptional repressor StpA with RNA chaperone activity
    activator, site gtacattaacAGCAGAAAGCACCAGtgatggatgt at -302.0 from the first gene; strong evidence (automated inference based on sequence pattern discovery; high-throughput chip-chip evidence; high-throughput chip-seq evidence; high-throughput expression microarray evidence; high-throughput rna-seq evidence; chip-seq evidence used in manual assertion; high-throughput dna affinity purification (dap) sequencing). PMID 19052235, 30420454, 34824476
- thrL: thrL, thr operon leader peptide
    repressor, site tagcgcacagACAGATAAAAATTACagagtacaca at -24.0 from the first gene; strong evidence (automated inference based on sequence pattern discovery; high-throughput chip-chip evidence; high-throughput expression microarray evidence; chip-seq evidence used in manual assertion). PMID 19052235, 30420454
- dtpA: dtpA, dipeptide/tripeptide:H+ symporter DtpA
    repressor, site ccctctcagtGCAGTGAAAAAATCTgccgttacgt at -236.0 from the first gene; strong evidence (automated inference based on sequence pattern discovery; high-throughput chip-chip evidence; high-throughput chip-seq evidence; high-throughput expression microarray evidence; high-throughput rna-seq evidence; chip-seq evidence used in manual assertion; high-throughput dna affinity purification (dap) sequencing). PMID 19052235, 30420454, 34824476
- tyrP: tyrP, tyrosine:H+ symporter
    repressor, site caggacagaaGAAAGCGTGAAAAACagaaccctgg at 1.0 from the first gene; strong evidence (automated inference based on sequence pattern discovery; high-throughput chip-chip evidence; high-throughput chip-seq evidence; high-throughput expression microarray evidence; high-throughput rna-seq evidence; chip-seq evidence used in manual assertion). PMID 19052235, 30420454
    activator; weak evidence (high-throughput chip-seq evidence; high-throughput rna-seq evidence). PMID 30420454
- tyrR: tyrR, DNA-binding transcriptional dual regulator TyrR
    repressor, site ggcaaaacgcCCAGCGAAAAATAATgcaatatcgg at -154.0 from the first gene; strong evidence (automated inference based on sequence pattern discovery; high-throughput chip-chip evidence; high-throughput expression microarray evidence; chip-seq evidence used in manual assertion). PMID 19052235, 30420454
    activator; weak evidence (high-throughput chip-seq evidence; high-throughput rna-seq evidence). PMID 30420454
- uspE: uspE, universal stress protein E
    repressor, site tgctgttgtcGAAGAAAAATGCCGAggaacgtctg at -412.0 from the first gene; strong evidence (automated inference based on sequence pattern discovery; high-throughput chip-chip evidence; high-throughput chip-seq evidence; high-throughput expression microarray evidence; high-throughput rna-seq evidence; chip-seq evidence used in manual assertion). PMID 19052235, 30420454
- ybgS: ybgS, PF13985 family protein YbgS
    repressor, site tcctggaattAGCAAGAAAAACGCCagattgtcgc at -195.0 from the first gene; strong evidence (automated inference based on sequence pattern discovery; high-throughput chip-chip evidence; high-throughput chip-seq evidence; high-throughput expression microarray evidence; high-throughput rna-seq evidence; chip-seq evidence used in manual assertion). PMID 19052235, 30420454
    activator; weak evidence (high-throughput chip-seq evidence; high-throughput rna-seq evidence). PMID 30420454
- ybiJ: ybiJ, DUF1471 domain-containing protein YbiJ
    repressor, site gcccgcgctcGGGGTGAAATTCCGCgcggcgaaag at -445.0 from the first gene; strong evidence (automated inference based on sequence pattern discovery; high-throughput chip-chip evidence; high-throughput expression microarray evidence; chip-seq evidence used in manual assertion). PMID 19052235, 30420454
- ybjS: ybjS, putative epimerase YbjS
    repressor, site ccagactggcAGAACAAAGCACAGAttaatcgaca at -110.0 from the first gene; strong evidence (automated inference based on sequence pattern discovery; high-throughput chip-chip evidence; high-throughput chip-seq evidence; high-throughput expression microarray evidence; high-throughput rna-seq evidence; chip-seq evidence used in manual assertion). PMID 19052235, 30420454
- ycaM: ycaM, putative transporter YcaM
    repressor, site gctgggaatgTTCAGGAAAAACAGTtgcgatggta at 20.0 from the first gene; strong evidence (automated inference based on sequence pattern discovery; high-throughput chip-chip evidence; high-throughput chip-seq evidence; high-throughput expression microarray evidence; high-throughput rna-seq evidence; chip-seq evidence used in manual assertion). PMID 19052235, 30420454
- yciN: yciN, protein YciN
    repressor, site tgaaagaggcCAACAAAATCATTCGtgagcatgag at 57.0 from the first gene; strong evidence (automated inference based on sequence pattern discovery; high-throughput chip-chip evidence; high-throughput chip-seq evidence; high-throughput expression microarray evidence; high-throughput rna-seq evidence; chip-seq evidence used in manual assertion). PMID 19052235, 30420454
- yehL: yehL, putative AAA+ MoxR family ATPase YehL
    repressor, site tatatgtcacCGCAGAATAATCATCtgcagcgtcc at 14.0 from the first gene; strong evidence (automated inference based on sequence pattern discovery; high-throughput chip-chip evidence; high-throughput expression microarray evidence; chip-seq evidence used in manual assertion). PMID 19052235, 30420454
    repressor, site tccttggcgaCGAAGCGCAAAATATcagccgtaaa at 156.0 from the first gene; strong evidence (automated inference based on sequence pattern discovery; high-throughput chip-chip evidence; high-throughput expression microarray evidence; chip-seq evidence used in manual assertion). PMID 19052235, 30420454
- yfcC: yfcC, putative transporter YfcC
    repressor, site atcactatttCCGGTTTTTTATTCTcttaatttgc at -123.0 from the first gene; strong evidence (automated inference based on sequence pattern discovery; high-throughput chip-chip evidence; high-throughput expression microarray evidence; chip-seq evidence used in manual assertion). PMID 19052235, 30420454
- yfcZ: yfcZ, DUF406 domain-containing protein YfcZ
    repressor, site ccgattttgcAGAATTAACAACTGGagcagcactt at -85.0 from the first gene; strong evidence (automated inference based on sequence pattern discovery; high-throughput chip-chip evidence; high-throughput chip-seq evidence; high-throughput expression microarray evidence; high-throughput rna-seq evidence; chip-seq evidence used in manual assertion; high-throughput dna affinity purification (dap) sequencing). PMID 19052235, 30420454, 34824476
- patA: patA, putrescine aminotransferase
    repressor, site atgttaacagATAGCATTAAATATTgcacaaatga at -125.0 from the first gene; strong evidence (automated inference based on sequence pattern discovery; high-throughput chip-chip evidence; high-throughput expression microarray evidence; chip-seq evidence used in manual assertion). PMID 19052235, 30420454
    activator; weak evidence (high-throughput chip-seq evidence; high-throughput rna-seq evidence). PMID 30420454
- yhhW: yhhW, quercetin 2,3-dioxygenase
    repressor, site agcctgaaggCTAATATTATGCCGGgcgaaccggg at -378.0 from the first gene; strong evidence (automated inference based on sequence pattern discovery; high-throughput chip-chip evidence; high-throughput expression microarray evidence; chip-seq evidence used in manual assertion). PMID 19052235, 30420454
    activator; weak evidence (high-throughput chip-seq evidence; high-throughput rna-seq evidence). PMID 30420454
- yhjE: yhjE, putative transporter YhjE
    activator, site actcataaccCCAGCATATAAATCCagttggtaac at -215.0 from the first gene; strong evidence (automated inference based on sequence pattern discovery; high-throughput chip-chip evidence; high-throughput chip-seq evidence; high-throughput expression microarray evidence; high-throughput rna-seq evidence; chip-seq evidence used in manual assertion). PMID 19052235, 30420454
- yjbJ: yjbJ, putative stress response protein YjbJ
    repressor, site ccgcaacgtgACGGTTAAAAATTCTgaataaataa at -109.0 from the first gene; strong evidence (automated inference based on sequence pattern discovery; high-throughput chip-chip evidence; high-throughput expression microarray evidence; chip-seq evidence used in manual assertion). PMID 19052235, 30420454
- yjbQ: yjbQ, PF01894 family protein YjbQ
    repressor, site tttcatctggTAACGGATGAAATTCtgaatcagct at 62.0 from the first gene; strong evidence (automated inference based on sequence pattern discovery; high-throughput chip-chip evidence; high-throughput chip-seq evidence; high-throughput expression microarray evidence; high-throughput rna-seq evidence; chip-seq evidence used in manual assertion). PMID 19052235, 30420454
- yjeM: yjeM, putative transporter YjeM
    repressor, site tttagcgttgACCGGGCATAATTCTgaaaaattac at -222.0 from the first gene; strong evidence (automated inference based on sequence pattern discovery; high-throughput chip-chip evidence; high-throughput chip-seq evidence; high-throughput expression microarray evidence; high-throughput rna-seq evidence; chip-seq evidence used in manual assertion). PMID 19052235, 30420454
- yjiC: yjiC, DUF2686 domain-containing protein YjiC
    repressor, site tcaatatagcAACATCAAATTCCAAttagtaataa at -222.0 from the first gene; strong evidence (automated inference based on sequence pattern discovery; high-throughput chip-chip evidence; high-throughput expression microarray evidence; chip-seq evidence used in manual assertion). PMID 19052235, 30420454
    repressor, site tatttatttcCGCATAATCAGCCATgtattatttg at -341.0 from the first gene; strong evidence (automated inference based on sequence pattern discovery; high-throughput chip-chip evidence; high-throughput expression microarray evidence; chip-seq evidence used in manual assertion). PMID 19052235, 30420454
- yqeF: yqeF, putative acyltransferase
    activator, site tgtgccgtagAGCGCGAAACTCCACagagtttctt at -294.0 from the first gene; strong evidence (automated inference based on sequence pattern discovery; high-throughput chip-chip evidence; high-throughput chip-seq evidence; high-throughput expression microarray evidence; high-throughput rna-seq evidence; chip-seq evidence used in manual assertion). PMID 19052235, 30420454
- ytfK: ytfK, stringent response modulator YtfK
    repressor, site ctatagtcacTAAGCATTAAAATTTgcgcctcata at -72.0 from the first gene; strong evidence (automated inference based on sequence pattern discovery; high-throughput chip-chip evidence; high-throughput chip-seq evidence; high-throughput expression microarray evidence; high-throughput rna-seq evidence; chip-seq evidence used in manual assertion). PMID 19052235, 30420454
- yzgL: yzgL, putative uncharacterized protein YzgL
    activator, site ccttctgctcAAAATTTTTATGCTGgcgctgggcg at 172.0 from the first gene; strong evidence (automated inference based on sequence pattern discovery; high-throughput chip-chip evidence; high-throughput expression microarray evidence; chip-seq evidence used in manual assertion). PMID 19052235, 30420454
- micF (promoter micFp2, sigma38): micF, small regulatory RNA MicF
    repressor, site attaactttaTTTATTACCGTCATTcatttctgaa at 27.5 from the transcription start; strong evidence (binding of purified proteins; gene expression analysis). PMID 11601842, 1346534, 8002608
    repressor, site tgaatgtctgTTTACCCCTATTTCAaccggatgcc at 58.5 from the transcription start; strong evidence (binding of purified proteins; gene expression analysis). PMID 11601842, 1346534, 8002608
    repressor when bound to L-leucine, site acacttttcaTTATTCTGTGCTaccacagaaa at 122.0 from the transcription start; strong evidence (binding of purified proteins; gene expression analysis). PMID 11601842, 8002608
    repressor, site gatgcctcgcATTCGGTTTTTTTTAcccttcttta at 87.5 from the transcription start; strong evidence (binding of purified proteins; gene expression analysis). PMID 11601842, 1346534, 8002608
- rrsA-ileT-alaT-rrlA-rrfA (promoter rrsAp, sigma32): rrsA, 16S ribosomal RNA; ileT, tRNA-Ile(GAU); alaT, tRNA-Ala(UGC); rrlA, 23S ribosomal RNA; rrfA, 5S ribosomal RNA
    repressor when bound to L-leucine, site ataagcataaAGAATAAAAAATgcgcggtcag at -73.0 from the transcription start; weak evidence (binding of cellular extracts). PMID 16238633
    repressor when bound to L-leucine, site atgcgcggtcAGAAAATTATTTtaaatttcct at -53.0 from the transcription start; strong evidence (binding of purified proteins). PMID 16238633
- ssrS (promoter ssrSp, sigma38): ssrS, 6S RNA
    repressor; strong evidence (binding of purified proteins; gene expression analysis). PMID 18177266
- adhE (promoter adhEp, sigma38): adhE, fused acetaldehyde-CoA dehydrogenase and Fe-dependent alcohol dehydrogenasealdehyde/alcohol dehydrogenase AdhE
    repressor, site ccaaatcataCTACAATTTATTAACtgttagctat at -6.0 from the transcription start; strong evidence (automated inference based on similarity to consensus sequences; gene expression analysis; chip-seq evidence used in manual assertion). PMID 18405378, 30420454
    repressor, site taaaattgctATCATTCGTTATTgttatctagt at -65.0 from the transcription start; strong evidence (automated inference based on similarity to consensus sequences; gene expression analysis; chip-seq evidence used in manual assertion). PMID 18405378, 30420454
    repressor, site gaagcaaaagCCGGATAATGTTAGCcataaataag at -157.0 from the transcription start; strong evidence (automated inference based on similarity to consensus sequences; gene expression analysis; chip-seq evidence used in manual assertion). PMID 18405378, 30420454
- gltBDF (promoter gltBp2, sigma38): gltB, glutamate synthase subunit GltB; gltD, glutamate synthase subunit GltD; gltF, periplasmic protein GltF
    activator when bound to L-leucine, site ttttagccttAAAGATAAAATCCATtttaatttca at -108.0 from the transcription start; strong evidence (automated inference based on similarity to consensus sequences; high-throughput chip-seq evidence; gene expression analysis; high-throughput rna-seq evidence; chip-seq evidence used in manual assertion). PMID 18405378, 30420454
    activator, site aggcaaaaacAGTAGCATGAAACGTcattaccaat at -246.0 from the transcription start; confirmed evidence (a person inferred or reviewed a computer inference of sequence function based on similarity to a consensus sequence.; site mutation; binding of purified proteins; high-throughput chip-seq evidence; high-throughput rna-seq evidence; chip-seq evidence used in manual assertion). PMID 17233899, 30420454, 9236118, 1346534
    activator, site caattaaggcAGTATAAAATGCTGGttttgtcgtc at -215.0 from the transcription start; confirmed evidence (binding of purified proteins; automated inference based on sequence pattern discovery; high-throughput chip-chip evidence; high-throughput chip-seq evidence; a person inferred or reviewed a computer inference of sequence function based on similarity to a consensus sequence.; site mutation; high-throughput expression microarray evidence; high-throughput rna-seq evidence; chip-seq evidence used in manual assertion; high-throughput dna affinity purification (dap) sequencing). PMID 17233899, 19052235, 30420454, 3326786, 9236118, 34824476
    activator, site cctttatgacAGTCAGGAATTGACTgtttctctaa at -152.0 from the transcription start; confirmed evidence (binding of purified proteins; high-throughput chip-seq evidence; a person inferred or reviewed a computer inference of sequence function based on similarity to a consensus sequence.; site mutation; high-throughput rna-seq evidence; chip-seq evidence used in manual assertion). PMID 17233899, 30420454, 3326786, 9236118
- aidB (promoter aidBp2, sigma38): aidB, isovaleryl-CoA dehydrogenase and DNA-binding transcriptional repressor
    repressor; strong evidence (a person inferred or reviewed a computer inference of sequence function based on similarity to a consensus sequence.; binding of purified proteins). PMID 8809748
- rrsG-gltW-rrlG-rrfG (promoter rrsGp, sigma32): rrsG, 16S ribosomal RNA; gltW, tRNA-Glu(UUC); rrlG, 23S ribosomal RNA; rrfG, 5S ribosomal RNA
    repressor when bound to L-leucine; weak evidence (gene expression analysis). PMID 16238633
- rrsC-gltU-rrlC-rrfC (promoter rrsCp, sigma32): rrsC, 16S ribosomal RNA; gltU, tRNA-Glu(UUC); rrlC, 23S ribosomal RNA; rrfC, 5S ribosomal RNA
    repressor when bound to L-leucine; strong evidence (binding of purified proteins; inferred from direct assay). PMID 16238633
- rrsD-ileU-alaU-rrlD-rrfD-thrV-rrfF (promoter rrsDp, sigma32): rrsD, 16S ribosomal RNA; ileU, tRNA-Ile(GAU); alaU, tRNA-Ala(UGC); rrlD, 23S ribosomal RNA; rrfD, 5S ribosomal RNA; thrV, tRNA-Thr(GGU); rrfF, 5S ribosomal RNA
    repressor when bound to L-leucine; weak evidence (gene expression analysis). PMID 16238633
- osmY (promoter osmYp2, sigma38): osmY, osmotically inducible protein Y
    repressor, site agacccgcgaGCATTAATTCTTGCCtccagggcgc at -149.0 from the transcription start; confirmed evidence (high-throughput chip-seq evidence; a person inferred or reviewed a computer inference of sequence function based on similarity to a consensus sequence.; binding of purified proteins; high-throughput rna-seq evidence; gene expression analysis; chip-seq evidence used in manual assertion). PMID 10856246, 30420454, 8253679
    repressor, site ctggcacaggAACGTTATCCGGACGttcagttcca at -186.0 from the transcription start; confirmed evidence (high-throughput chip-seq evidence; a person inferred or reviewed a computer inference of sequence function based on similarity to a consensus sequence.; binding of purified proteins; high-throughput rna-seq evidence; gene expression analysis; chip-seq evidence used in manual assertion). PMID 10856246, 30420454, 8253679
- hdeAB-yhiD (promoter hdeAp2, sigma38): hdeA, periplasmic acid stress chaperone HdeA; hdeB, periplasmic acid stress chaperone HdeB; yhiD, inner membrane protein YhiD
    repressor when bound to L-leucine, site aatcccctgcTATCAATCTATGCCAaaaacgcgtc at -159.0 from the transcription start; weak evidence (automated inference based on similarity to consensus sequences; gene expression analysis). PMID 18083817
    repressor when bound to L-leucine, site cagtcgatttAATAAAAATTTCCTAattgcagtat at -116.0 from the transcription start; weak evidence (automated inference based on similarity to consensus sequences; gene expression analysis). PMID 18083817
    repressor when bound to L-leucine, site ttcctaattgCAGTATCTGATGCATctgtaactca at -97.0 from the transcription start; weak evidence (automated inference based on similarity to consensus sequences; gene expression analysis). PMID 18083817
    repressor when bound to L-leucine, site cattgtattgAAATAAAAATATCTGattttgatat at -64.0 from the transcription start; weak evidence (automated inference based on similarity to consensus sequences; gene expression analysis). PMID 18083817
    repressor when bound to L-leucine, site gaaataaaaaTATCTGATTTTGATAttttccatca at -55.0 from the transcription start; weak evidence (automated inference based on similarity to consensus sequences; gene expression analysis). PMID 18083817
    repressor when bound to L-leucine, site atgacatataCAGAAAACCAGGTTAtaacctcagt at -18.0 from the transcription start; weak evidence (automated inference based on similarity to consensus sequences; gene expression analysis). PMID 18083817
- rrsH-ileV-alaV-rrlH-rrfH (promoter rrsHp, sigma32): rrsH, 16S ribosomal RNA; ileV, tRNA-Ile(GAU); alaV, tRNA-Ala(UGC); rrlH, 23S ribosomal RNA; rrfH, 5S ribosomal RNA
    repressor when bound to L-leucine; weak evidence (gene expression analysis). PMID 16238633
- rrsB-gltT-rrlB-rrfB (promoter rrsBp, sigma32): rrsB, 16S ribosomal RNA; gltT, tRNA-Glu(UUC); rrlB, 23S ribosomal RNA; rrfB, 5S ribosomal RNA
    repressor when bound to L-leucine, site aattcattacGAAGTTTAATTCtttgagcgtc at 269.0 from the transcription start; strong evidence (binding of purified proteins; inferred from expression pattern; chip-seq evidence used in manual assertion). PMID 16238633, 30420454
    repressor when bound to L-leucine, site cggcagagaaAGCAAAAATAAAtgcttgactc at 75.0 from the transcription start; strong evidence (binding of purified proteins; inferred from expression pattern; chip-seq evidence used in manual assertion). PMID 16238633, 30420454
    repressor when bound to L-leucine, site ttgcgcggtcAGAAAATTATTTtaaatttcct at -53.0 from the transcription start; strong evidence (binding of purified proteins; gene expression analysis; chip-seq evidence used in manual assertion). PMID 16238633, 30420454
- rrsE-gltV-rrlE-rrfE (promoter rrsEp3, sigma32): rrsE, 16S ribosomal RNA; gltV, tRNA-Glu(UUC); rrlE, 23S ribosomal RNA; rrfE, 5S ribosomal RNA
    repressor when bound to L-leucine; weak evidence (gene expression analysis). PMID 16238633
- acrZ: acrZ, multidrug efflux pump accessory protein AcrZ
    repressor; weak evidence (high-throughput chip-seq evidence; high-throughput rna-seq evidence). PMID 30420454
    activator; weak evidence (high-throughput chip-seq evidence; high-throughput rna-seq evidence). PMID 30420454
- adhE: adhE, fused acetaldehyde-CoA dehydrogenase and Fe-dependent alcohol dehydrogenasealdehyde/alcohol dehydrogenase AdhE
    activator; weak evidence (high-throughput chip-seq evidence; high-throughput rna-seq evidence). PMID 30420454
- aer: aer, aerotaxis receptor
    repressor; weak evidence (high-throughput chip-seq evidence; high-throughput rna-seq evidence). PMID 30420454
- alaA: alaA, glutamate—pyruvate aminotransferase AlaA
    activator; weak evidence (high-throughput chip-seq evidence; high-throughput rna-seq evidence). PMID 30420454
- alaE: alaE, L-alanine exporter
    repressor; weak evidence (high-throughput chip-seq evidence; high-throughput rna-seq evidence). PMID 30420454
- alaS: alaS, alanine—tRNA ligase/DNA-binding transcriptional repressor
    repressor; weak evidence (high-throughput chip-seq evidence; high-throughput rna-seq evidence). PMID 30420454
- amiC: amiC, N-acetylmuramoyl-L-alanine amidase C
    repressor; weak evidence (high-throughput chip-seq evidence; high-throughput rna-seq evidence). PMID 30420454
- aphA: aphA, acid phosphatase / phosphotransferase
    repressor; weak evidence (high-throughput chip-seq evidence; high-throughput rna-seq evidence). PMID 30420454
- arcB: arcB, sensor histidine kinase ArcB
    repressor; weak evidence (high-throughput chip-seq evidence; high-throughput rna-seq evidence). PMID 30420454
- argA: argA, N-acetylglutamate synthase
    repressor; weak evidence (high-throughput chip-seq evidence; high-throughput rna-seq evidence). PMID 30420454
- argR: argR, DNA-binding transcriptional dual regulator ArgR
    repressor; weak evidence (high-throughput chip-seq evidence; high-throughput rna-seq evidence). PMID 30420454
    activator; weak evidence (high-throughput chip-seq evidence; high-throughput rna-seq evidence). PMID 30420454
- argS: argS, arginine—tRNA ligase
    repressor; weak evidence (high-throughput chip-seq evidence; high-throughput rna-seq evidence). PMID 30420454
- argT: argT, lysine/arginine/ornithine ABC transporter periplasmic binding protein
    activator; weak evidence (high-throughput chip-seq evidence; high-throughput rna-seq evidence). PMID 30420454
- aroA: aroA, 3-phosphoshikimate 1-carboxyvinyltransferase
    repressor; weak evidence (high-throughput chip-seq evidence; high-throughput rna-seq evidence). PMID 30420454
- aroG: aroG, 3-deoxy-7-phosphoheptulonate synthase, Phe-sensitive
    activator; weak evidence (high-throughput chip-seq evidence; high-throughput rna-seq evidence). PMID 30420454
    repressor; weak evidence (high-throughput chip-seq evidence; high-throughput rna-seq evidence). PMID 30420454
- artI: artI, putative ABC transporter periplasmic binding protein ArtI
    repressor; weak evidence (high-throughput chip-seq evidence; high-throughput rna-seq evidence). PMID 30420454
    activator; weak evidence (high-throughput chip-seq evidence; high-throughput rna-seq evidence). PMID 30420454
- artP: artP, L-arginine ABC transporter ATP binding subunit
    activator; weak evidence (high-throughput chip-seq evidence; high-throughput rna-seq evidence). PMID 30420454
    repressor; weak evidence (high-throughput rna-seq evidence). PMID 30420454
- asnA: asnA, asparagine synthetase A
    activator; weak evidence (high-throughput chip-seq evidence; high-throughput rna-seq evidence). PMID 30420454
- asnB: asnB, asparagine synthetase B
    activator; weak evidence (high-throughput chip-seq evidence; high-throughput rna-seq evidence). PMID 30420454
- aspC: aspC, aspartate aminotransferase
    activator; weak evidence (high-throughput chip-seq evidence; high-throughput rna-seq evidence). PMID 30420454
- aspS: aspS, aspartate—tRNA ligase
    repressor; weak evidence (high-throughput chip-seq evidence; high-throughput rna-seq evidence). PMID 30420454
- astC: astC, succinylornithine transaminase
    repressor; weak evidence (high-throughput chip-seq evidence; high-throughput rna-seq evidence). PMID 30420454
    activator; weak evidence (high-throughput chip-seq evidence; high-throughput rna-seq evidence). PMID 30420454
- atpA: atpA, ATP synthase F1 complex subunit α
    repressor; weak evidence (high-throughput chip-seq evidence; high-throughput rna-seq evidence). PMID 30420454
- atpH: atpH, ATP synthase F1 complex subunit δ
    repressor; weak evidence (high-throughput chip-seq evidence; high-throughput rna-seq evidence). PMID 30420454
- borD: borD, DLP12 prophage; prophage lipoprotein BorD
    activator; weak evidence (high-throughput chip-seq evidence; high-throughput rna-seq evidence). PMID 30420454
- bssS: bssS, regulator of biofilm formation
    activator; weak evidence (high-throughput chip-seq evidence; high-throughput rna-seq evidence). PMID 30420454
- btuE: btuE, thioredoxin/glutathione peroxidase BtuE
    repressor; weak evidence (high-throughput chip-seq evidence; high-throughput rna-seq evidence). PMID 30420454
- can: can, carbonic anhydrase 2
    activator; weak evidence (high-throughput chip-seq evidence; high-throughput rna-seq evidence). PMID 30420454
- cbl: cbl, DNA-binding transcriptional activator Cbl
    activator; weak evidence (high-throughput chip-seq evidence; high-throughput rna-seq evidence). PMID 30420454
- chbG: chbG, chitooligosaccharide monodeacetylase ChbG
    activator; weak evidence (high-throughput chip-seq evidence; high-throughput rna-seq evidence). PMID 30420454
- clpP: clpP, ATP-dependent Clp protease proteolytic subunit
    activator; weak evidence (high-throughput chip-seq evidence; high-throughput rna-seq evidence). PMID 30420454
- clpS: clpS, specificity factor for ClpA-ClpP chaperone-protease complex
    activator; weak evidence (high-throughput chip-seq evidence; high-throughput rna-seq evidence). PMID 30420454
- cpoB: cpoB, cell division coordinator CpoB
    repressor; weak evidence (high-throughput chip-seq evidence; high-throughput rna-seq evidence). PMID 30420454
- creA: creA, PF05981 family protein CreA
    repressor; weak evidence (high-throughput chip-seq evidence; high-throughput rna-seq evidence). PMID 30420454
- rdcA: rdcA, regulator of diguanylate cyclase RdcA
    activator; weak evidence (high-throughput chip-seq evidence; high-throughput rna-seq evidence). PMID 30420454
- cydC: cydC, heme ABC transporter subunit CydC
    repressor; weak evidence (high-throughput chip-seq evidence; high-throughput rna-seq evidence). PMID 30420454
- cysB: cysB, DNA-binding transcriptional dual regulator CysB
    repressor; weak evidence (high-throughput chip-seq evidence; high-throughput rna-seq evidence). PMID 30420454
- dadA: dadA, D-amino acid dehydrogenase
    activator; weak evidence (high-throughput chip-seq evidence; high-throughput rna-seq evidence). PMID 30420454
- deaD: deaD, ATP-dependent RNA helicase DeaD
    repressor; weak evidence (high-throughput chip-seq evidence; high-throughput rna-seq evidence). PMID 30420454
- dedA: dedA, DedA family protein DedA
    repressor; weak evidence (high-throughput chip-seq evidence; high-throughput rna-seq evidence). PMID 30420454
- deoB: deoB, phosphopentomutase
    repressor; weak evidence (high-throughput chip-seq evidence; high-throughput rna-seq evidence). PMID 30420454
- dgcJ: dgcJ, diguanylate cyclase DgcJ
    repressor; weak evidence (high-throughput chip-seq evidence; high-throughput rna-seq evidence). PMID 30420454
- dgcM: dgcM, diguanylate cyclase DgcM
    activator; weak evidence (high-throughput chip-seq evidence; high-throughput rna-seq evidence). PMID 30420454
    repressor; weak evidence (high-throughput chip-seq evidence; high-throughput rna-seq evidence). PMID 30420454
- dgcQ: dgcQ, diguanylate cyclase DgcQ
    repressor; weak evidence (high-throughput chip-seq evidence; high-throughput rna-seq evidence). PMID 30420454
- dgcZ: dgcZ, diguanylate cyclase DgcZ
    activator; weak evidence (high-throughput chip-seq evidence; high-throughput rna-seq evidence). PMID 30420454
- dhaK: dhaK, dihydroxyacetone kinase subunit K
    repressor; weak evidence (high-throughput chip-seq evidence; high-throughput rna-seq evidence). PMID 30420454
- dppA: dppA, dipeptide ABC transporter periplasmic binding protein
    repressor; weak evidence (high-throughput chip-seq evidence; high-throughput rna-seq evidence). PMID 30420454
    activator; weak evidence (high-throughput chip-seq evidence; high-throughput rna-seq evidence). PMID 30420454
- dtpB: dtpB, dipeptide/tripeptide:H+ symporter DtpB
    repressor; weak evidence (high-throughput chip-seq evidence; high-throughput rna-seq evidence). PMID 30420454
- emrD: emrD, multidrug efflux pump EmrD
    repressor; weak evidence (high-throughput chip-seq evidence; high-throughput rna-seq evidence). PMID 30420454
- eno: eno, enolase
    activator; weak evidence (high-throughput chip-seq evidence; high-throughput rna-seq evidence). PMID 30420454
- eptB: eptB, phosphoethanolamine transferase EptB
    activator; weak evidence (high-throughput chip-seq evidence; high-throughput rna-seq evidence). PMID 30420454
- exbB: exbB, Ton complex subunit ExbB
    activator; weak evidence (high-throughput chip-seq evidence; high-throughput rna-seq evidence). PMID 30420454

Regulon: Lrp regulon
Lrp, "Leucine-responsive regulatory protein," is a dual transcriptional regulator for at least 10% of the genes in Escherichia coli . These genes are involved in amino acid biosynthesis and catabolism, nutrient transport, pili synthesis, and other cellular functions, including 1-carbon metabolism . In addition, Lrp affects nearly three-fourths of the genes induced upon entry into stationary phase . Lrp might also play a topological role in dynamic DNA packaging . Lrp can act as a repressor or activator for its target genes. Binding of leucine can affect these activities in three different ways: leucine either potentiates, antagonizes, or has no discernible effect upon Lrp action . It is believed that Lrp senses the presence of rich nutrition based on the concentration of leucine and positively regulates genes that function during famine and negatively regulates genes that function during a feast . Lrp forms a mixture of octamers and hexadecamers .
Encoded by: lrp
Also called: LstR; Mbf; OppI; RblA; Lss; Lrs; Ihb; Lrp; LivR; AlsB
Active forms: Lrp, DNA-binding transcriptional dual regulator Lrp-L-leucine
Effectors that activate it: L-leucine
